Pathway: L-methionine biosynthesis via de novo pathway
Organism: Escherichia coli O81 (strain ED1a)

Class: Amino-acid biosynthesis

Sub-pathway: O-succinyl-L-homoserine from L-homoserine
Step 1 of 1: Homoserine O-succinyltransferase, gene metAS (ECED1_4720), UniProt B7MRD7, EC 2.3.1.46
  L-homoserine + succinyl-CoA = O-succinyl-L-homoserine + CoA [RHEA:22008]
  Location: Cytoplasm
  Function: Transfers a succinyl group from succinyl-CoA to L-homoserine, forming succinyl-L-homoserine.
  Evidence for the pathway: by sequence model
